# CTCFL (CCCTC-binding factor like)

Organism: Homo sapiens
Source: TRRUST v2
Content: regulatory links found by sentence-based text mining and checked by hand

Activated targets (1):
- BAG1 (BAG cochaperone 1): PMID 18413740
